MNXR170526: reaction in the MetaNetX namespace

Reaction: L-lysyl-[citrate synthase] (MNXM1090845) + S-adenosyl-L-methionine (MNXM1363767) = N(6)-methyl-L-lysyl-[citrate synthase] (MNXM1090846) + S-adenosyl-L-homocysteine (MNXM1102167)
Not balanced or not checked.
Compounds:
- L-lysyl-[citrate synthase] (MNXM1090845; rheaG:14212)
- S-adenosyl-L-methionine (MNXM1363767; chebi:59789), C15H23N6O5S, charge 1, SMILES C[S+](CC[C@H]([NH3+])C(=O)[O-])C[C@H]1O[C@@H](N2C=NC3=C2N=CN=C3N)[C@H](O)[C@@H]1O
- N(6)-methyl-L-lysyl-[citrate synthase] (MNXM1090846; rheaG:14213)
- S-adenosyl-L-homocysteine (MNXM1102167; chebi:57856), C14H20N6O5S, charge 0, SMILES NC1=NC=NC2=C1N=CN2[C@@H]1O[C@H](CSCC[C@H]([NH3+])C(=O)[O-])[C@@H](O)[C@H]1O

The same reaction in each source database:
- Rhea 55544: L-lysyl-[citrate synthase] + S-adenosyl-L-methionine = N(6)-methyl-L-lysyl-[citrate synthase] + S-adenosyl-L-homocysteine + H(+)
